LY-2157299
Mus musculus, Comparative Toxicogenomics Database, MeSH C557799

Interactions in context:
- [ABCB4 protein affects the susceptibility to LY-2157299] which affects the expression of COL1A1 mRNA (PMID 29808285)
- [ABCB4 protein affects the susceptibility to LY-2157299] which affects the expression of CTNNB1 protein (PMID 29808285)
- [ABCB4 protein affects the susceptibility to LY-2157299] which affects the expression of FN1 protein (PMID 29808285)
- [ABCB4 protein affects the susceptibility to LY-2157299] which affects the expression of LAMC2 protein (PMID 29808285)
- [ABCB4 protein affects the susceptibility to LY-2157299] which affects the expression of TGFB1 mRNA (PMID 29808285)
- [ABCB4 protein affects the susceptibility to LY-2157299] which affects the phosphorylation of SMAD2 protein (PMID 29808285)
